Heparan-sulfate-L-IdoA-2S (cpd27242) in ModelSEED biochemistry

formula C68H98N4O61R3S2, charge -5; SMILES *[NH2+][C@@H](CO[C@@H]1OC[C@@H](O[C@@H]2O[C@H](CO)[C@H](O)[C@H](O[C@@H]3O[C@H](CO)[C@H](O)[C@H](O[C@@H]4O[C@H](C(=O)[O-])[C@@H](O[C@H]5O[C@H](CO)[C@@H](O[C@H]6O[C@@H](C(=O)[O-])[C@@H](O[C@H]7O[C@H](CO)[C@@H](O[C@H]8O[C@H](C(=O)[O-])[C@@H](O[C@H]9O[C@H](CO)[C@@H](O[C@H]%10O[C@@H](C(=O)[O-])[C@@H](O*)[C@H](O)[C@H]%10OS(=O)(=O)[O-])[C@H](O)[C@H]9NC(C)=O)[C@H](O)[C@H]8O)[C@H](O)[C@H]7NC(C)=O)[C@H](O)[C@H]6OS(=O)(=O)[O-])[C@H](O)[C@H]5NC(C)=O)[C@H](O)[C@H]4O)[C@H]3O)[C@H]2O)[C@H](O)[C@H]1O)C(*)=O

Synonyms: a [heparan-sulfate]-containing 2-O-sulfo-alpha-L-iduronate

MetaCyc Heparan-sulfate-L-IdoA-2S

Formed in:
- 3-phosphoadenylylsulfate + Heparan-sulfate-L-iduronate <=> Adenosine 3-5-bisphosphate + H+ + Heparan-sulfate-L-IdoA-2S (rxn21943, EC 2.8.2.-)
Consumed in:
- H2O + Heparan-sulfate-L-IdoA-2S <=> Sulfate + H+ + Heparan-sulfate-L-iduronate (rxn17881, EC 3.1.6.13)
- 3-phosphoadenylylsulfate + Heparan-sulfate-L-IdoA-2S <=> Adenosine 3-5-bisphosphate + H+ + HEPARIN-GLUCOSAMINE-3-O-SULFATE (rxn59562)